Organism: Burkholderia multivorans (strain ATCC 17616 / 249)

Sub-pathway: ADP-L-glycero-beta-D-manno-heptose from D-glycero-beta-D-manno-heptose 7-phosphate
Step 4 of 4: ADP-L-glycero-D-manno-heptose-6-epimerase, gene hldD (Bmul_2251), UniProt A9ADU8, EC 5.1.3.20
  ADP-D-glycero-beta-D-manno-heptose = ADP-L-glycero-beta-D-manno-heptose [RHEA:17577]
  Cofactors: NADP(+)
  Evidence for the pathway: by sequence model

Pathway: ADP-L-glycero-beta-D-manno-heptose biosynthesis (nucleotide-sugar biosynthesis) in Burkholderia multivorans (strain ATCC 17616 / 249).
